PDR17, Pdr17p (Saccharomyces cerevisiae S288c)
==============================================

Lipid-related gene in the LIPID MAPS Proteome Database (LMP006829). Gene ID 855457. UniProt P53844.

Synonyms: ISS1; SFH4
Function: Has phosphatidylinositol transfer activity. Involved in the regulation of the phospholipid composition of plasma- and endomembranes. Altering plasma membrane composition may provide a possible mechanism for multidrug resistance. Contributes to efficient phospholipase D1 activation and phospholipase B1 inhibition in the regulation of phospholipid turnover. {ECO:0000269 PubMed:10799527, ECO:0000269 PubMed:10848624, ECO:0000269 PubMed:9890948}.
Similarity: Contains 1 CRAL-TRIO domain. {ECO:0000255 PROSITE- ProRule:PRU00056}.
Subcellular Location: Cytoplasm {ECO:0000269 PubMed:12869188, ECO:0000269 PubMed:14562095}.
GO function: phosphatidylinositol transporter activity (IDA)
GO process: Golgi to plasma membrane protein transport (IGI); negative regulation of phosphatidylglycerol biosynthetic process (IGI); phosphatidylserine metabolic process (IMP); phospholipid biosynthetic process (IGI); phospholipid transport (IDA); positive regulation of phosphatidylcholine biosynthetic process (IGI); response to drug (IGI); sterol biosynthetic process (IGI)
GO component: cell periphery (IDA); cytosol (IDA); endosome (IDA)
Domains: CRAL-TRIO domain; CRAL/TRIO, N-terminal domain